Automatic matches of the figure's words to Homo sapiens gene names (unchecked): TLR4, MYD88, SRC

Caption: The crosstalk between EGRF inhibition and TLR4 pathways in HNSCC. The increased TLR4 signaling resulted from decreased Cbl-b-mediated degradation of key adaptor protein MyD88, and EGFR inhibition led to decreased activation of Src and sequentially Src-medicated phosphorylation of MyD88. TLR4 activation induced activation of NF-κB and MAPK signal pathway, which further induced the release of proinflammatory cytokines and anti-apoptosis protein feedback led to the resistance to EGFR inhibition.
Paper: TLR4 activation leads to anti-EGFR therapy resistance in head and neck squamous cell carcinoma. Houyu Ju, et al. Am J Cancer Res. 2020;10(2):454-472. PMC7061757, F8
Pathway figure: Crosstalk between EGRF inhibition and TLR4 pathways in HNSCC
